SBML model, repository biomodels-net/path2models: MAPK signaling pathway (part 2 of 2)

Organism: Homo sapiens
Annotated as: KEGG hsa04010

Model of “MAPK signaling pathway” in “Homo sapiens (human)”
The mitogen-activated protein kinase (MAPK) cascade is a highly conserved module that is involved in various cellular functions, including cell proliferation, differentiation and migration. Mammals express at least four distinctly regulated groups of MAPKs, extracellular signal-related kinases (ERK)-1/2, Jun amino-terminal kinases (JNK1/2/3), p38 proteins (p38alpha/beta/gamma/delta) and ERK5, that are activated by specific MAPKKs: MEK1/2 for ERK1/2, MKK3/6 for the p38, MKK4/7 (JNKK1/2) for the JNKs, and MEK5 for ERK5. Each MAPKK, however, can be activated by more than one MAPKKK, increasing the complexity and diversity of MAPK signalling. Presumably each MAPKKK confers responsiveness to distinct stimuli. For example, activation of ERK1/2 by growth factors depends on the MAPKKK c-Raf, but other MAPKKKs may activate ERK1/2 in response to pro-inflammatory stimuli.
Original Entry
KGML comment: “Creation date: Feb 4, 2010 17:25:23 +0900 (JST)”
KGML version was: 0.71

- MAP3K4: symbol qual_MAP3K4; KEGG hsa:4216; GeneID 4216; OMIM:602425; Ensembl ENSG00000085511; UniProt Q9Y6R4 MAP3K4; UniProt Q9P1M2; hgnc HGNC:6856; EC 2.7.11.25. Original Kegg Entry Description for “MAP3K4, FLJ42439, KIAA0213, MAPKKK4, MEKK4, MTK1, PRO0412”: mitogen-activated protein kinase kinase kinase 4 (EC:2.7.11.25)
- HSPB1: symbol qual_HSPB1; KEGG hsa:3315; GeneID 3315; OMIM:602195; Ensembl ENSG00000106211; UniProt P04792 HSPB1; hgnc HGNC:5246. Original Kegg Entry Description for “HSPB1, CMT2F, DKFZp586P1322, HMN2B, HS.76067, HSP27, HSP28, Hsp25, SRP27”: heat shock 27kDa protein 1
- MAP3K7: symbol qual_MAP3K7; KEGG hsa:6885; GeneID 6885; OMIM:602614; Ensembl ENSG00000135341; UniProt O43318 MAP3K7; hgnc HGNC:6859; EC 2.7.11.25. Original Kegg Entry Description for “MAP3K7, MEKK7, TAK1, TGF1a”: mitogen-activated protein kinase kinase kinase 7 (EC:2.7.11.25)
- MAP3K5: symbol qual_MAP3K5; KEGG hsa:4217; GeneID 4217; OMIM:602448; Ensembl ENSG00000197442; UniProt Q99683 MAP3K5; hgnc HGNC:6857; EC 2.7.11.25. Original Kegg Entry Description for “MAP3K5, ASK1, MAPKKK5, MEKK5”: mitogen-activated protein kinase kinase kinase 5 (EC:2.7.11.25)
- MAP3K6: symbol qual_MAP3K6; KEGG hsa:9064; GeneID 9064; OMIM:604468; Ensembl ENSG00000142733; UniProt O95382 MAP3K6; hgnc HGNC:6858; EC 2.7.11.25. Original Kegg Entry Description for “MAP3K6, ASK2, MAPKKK6, MEKK6, MGC125653, MGC20114”: mitogen-activated protein kinase kinase kinase 6 (EC:2.7.11.25)
- ZAK: symbol qual_ZAK; KEGG hsa:51776; GeneID 51776; OMIM:609479; Ensembl ENSG00000091436; UniProt Q9NYL2 MAP3K20; UniProt D4Q8H0; EC 2.7.11.25. Original Kegg Entry Description for “ZAK, AZK, MLK7, MLT, MLTK, MRK, mlklak, pk”: sterile alpha motif and leucine zipper containing kinase AZK (EC:2.7.11.25)
- MAP3K12: symbol qual_MAP3K12; KEGG hsa:7786; GeneID 7786; OMIM:600447; Ensembl ENSG00000139625; UniProt Q12852 MAP3K12; UniProt B3KSS9 MAP3K12; UniProt G3V1Y2 MAP3K12; hgnc HGNC:6851. Original Kegg Entry Description for “MAP3K12, DLK, MEKK12, MUK, ZPK, ZPKP1”: mitogen-activated protein kinase kinase kinase 12 (EC:2.7.11.25)
- MAP3K13: symbol qual_MAP3K13; KEGG hsa:9175; GeneID 9175; OMIM:604915; Ensembl ENSG00000073803; UniProt O43283 MAP3K13; hgnc HGNC:6852; EC 2.7.11.25. Original Kegg Entry Description for “MAP3K13, LZK, MEKK13, MGC133196, MLK”: mitogen-activated protein kinase kinase kinase 13 (EC:2.7.11.25)
- MAP4K2: symbol qual_MAP4K2; KEGG hsa:5871; GeneID 5871; OMIM:603166; Ensembl ENSG00000168067; UniProt Q12851 MAP4K2; hgnc HGNC:6864; EC 2.7.11.1. Original Kegg Entry Description for “MAP4K2, BL44, GCK, RAB8IP”: mitogen-activated protein kinase kinase kinase kinase 2 (EC:2.7.11.1)
- STK: symbol qual_STK; KEGG hsa:6788; KEGG hsa:6789; GeneID 6788; GeneID 6789; OMIM:605030; OMIM:604965; Ensembl ENSG00000104375; Ensembl ENSG00000101109. Original Kegg Entry Description for “STK3, FLJ90748, KRS1, MST2”: serine/threonine kinase 3 (EC:2.7.11.1) Description for “STK4, DKFZp686A2068, KRS2, MST1, YSK3”: serine/threonine kinase 4 (EC:2.7.11.1)
- ECSIT: symbol qual_ECSIT; KEGG hsa:51295; GeneID 51295; OMIM:608388; Ensembl ENSG00000130159; UniProt Q9BQ95 ECSIT; UniProt E9PAN9 ECSIT; hgnc HGNC:29548. Original Kegg Entry Description for “ECSIT, SITPEC”: ECSIT homolog (Drosophila)
- TAB2: symbol qual_TAB2; KEGG hsa:23118; GeneID 23118; OMIM:605101; Ensembl ENSG00000055208; UniProt Q9NYJ8 TAB2; UniProt B4DIR9; hgnc HGNC:17075. Original Kegg Entry Description for “TAB2, CHTD2, FLJ21885, KIAA0733, MAP3K7IP2”: TGF-beta activated kinase 1/MAP3K7 binding protein 2
- TAB1: symbol qual_TAB1; KEGG hsa:10454; GeneID 10454; OMIM:602615; Ensembl ENSG00000100324; UniProt Q15750 TAB1; UniProt A8K6K3; hgnc HGNC:18157. Original Kegg Entry Description for “TAB1, 3'-Tab1, MAP3K7IP1, MGC57664”: TGF-beta activated kinase 1/MAP3K7 binding protein 1
- GADD45: symbol qual_GADD45; KEGG hsa:10912; KEGG hsa:1647; KEGG hsa:4616; GeneID 10912; GeneID 1647; GeneID 4616; OMIM:604949; OMIM:126335. Original Kegg Entry Description for “GADD45G, CR6, DDIT2, GADD45gamma, GRP17”: growth arrest and DNA-damage-inducible, gamma Description for “GADD45A, DDIT1, GADD45”: growth arrest and DNA-damage-inducible, alpha Description for “GADD45B, DKFZp566B133, GADD45BETA, MYD118”: growth arrest and DNA-damage-inducible, beta
- TRAF6: symbol qual_TRAF6; KEGG hsa:7189; GeneID 7189; OMIM:602355; Ensembl ENSG00000175104; UniProt Q9Y4K3 TRAF6; hgnc HGNC:12036. Original Kegg Entry Description for “TRAF6, MGC:3310, RNF85”: TNF receptor-associated factor 6
- DAXX: symbol qual_DAXX; KEGG hsa:1616; GeneID 1616; OMIM:603186; Ensembl ENSG00000204209; UniProt Q9UER7 DAXX; UniProt Q53F85; UniProt B4E1C1; hgnc HGNC:2681. Original Kegg Entry Description for “DAXX, BING2, DAP6, EAP1, MGC126245, MGC126246”: death-domain associated protein
- TRAF2: symbol qual_TRAF2; KEGG hsa:7186; GeneID 7186; OMIM:601895; Ensembl ENSG00000127191; UniProt Q12933 TRAF2; hgnc HGNC:12032. Original Kegg Entry Description for “TRAF2, MGC:45012, TRAP, TRAP3”: TNF receptor-associated factor 2
- CASP3: symbol qual_CASP3; KEGG hsa:836; GeneID 836; OMIM:600636; Ensembl ENSG00000164305; UniProt P42574 CASP3; hgnc HGNC:1504; EC 3.4.22.56. Original Kegg Entry Description for “CASP3, CPP32, CPP32B, SCA-1”: caspase 3, apoptosis-related cysteine peptidase
- CD14: symbol qual_CD14; KEGG hsa:929; GeneID 929; OMIM:158120; Ensembl ENSG00000170458; UniProt P08571 CD14; hgnc HGNC:1628. Original Kegg Entry Description for “CD14”: CD14 molecule
- TGFBR: symbol qual_TGFBR; KEGG hsa:7046; KEGG hsa:7048; GeneID 7046; GeneID 7048; OMIM:190181; OMIM:190182; Ensembl ENSG00000106799; Ensembl ENSG00000163513. Original Kegg Entry Description for “TGFBR1, AAT5, ACVRLK4, ALK-5, ALK5, LDS1A, LDS2A, MSSE, SKR4, TGFR-1”: transforming growth factor, beta receptor 1 (EC:2.7.11.30) Description for “TGFBR2, AAT3, FAA3, LDS1B, LDS2B, MFS2, RIIC, TAAD2, TGFR-2, TGFbeta-RII”: transforming growth factor, beta receptor II (70/80kDa)
- FAS: symbol qual_FAS; KEGG hsa:355; GeneID 355; OMIM:134637; Ensembl ENSG00000026103; UniProt P25445 FAS; UniProt Q5T9P3 FAS; hgnc HGNC:11920. Original Kegg Entry Description for “FAS, ALPS1A, APO-1, APT1, CD95, FAS1, FASTM, TNFRSF6”: Fas (TNF receptor superfamily, member 6)
- IL1R: symbol qual_IL1R; KEGG hsa:3554; KEGG hsa:7850; GeneID 3554; GeneID 7850; OMIM:147810; OMIM:147811; Ensembl ENSG00000115594; Ensembl ENSG00000115590. Original Kegg Entry Description for “IL1R1, CD121A, D2S1473, IL-1R-alpha, IL1R, IL1RA, P80”: interleukin 1 receptor, type I Description for “IL1R2, CD121b, IL1RB, MGC47725”: interleukin 1 receptor, type II
- TNFRSF1A: symbol qual_TNFRSF1A; KEGG hsa:7132; GeneID 7132; OMIM:191190; Ensembl ENSG00000067182; UniProt P19438 TNFRSF1A; hgnc HGNC:11916. Original Kegg Entry Description for “TNFRSF1A, CD120a, FPF, MGC19588, TBP1, TNF-R, TNF-R-I, TNF-R55, TNFAR, TNFR1, TNFR55, TNFR60, p55, p55-R, p60”: tumor necrosis factor receptor superfamily, member 1A
- TGFB: symbol qual_TGFB; KEGG hsa:7040; KEGG hsa:7042; KEGG hsa:7043; GeneID 7040; GeneID 7042; GeneID 7043; OMIM:190180; OMIM:190220. Original Kegg Entry Description for “TGFB1, CED, DPD1, LAP, TGFB, TGFbeta”: transforming growth factor, beta 1 Description for “TGFB2, MGC116892, TGF-beta2”: transforming growth factor, beta 2 Description for “TGFB3, ARVD, FLJ16571, TGF-beta3”: transforming growth factor, beta 3
- IL1: symbol qual_IL1; KEGG hsa:3552; KEGG hsa:3553; GeneID 3552; GeneID 3553; OMIM:147760; OMIM:147720; Ensembl ENSG00000115008; Ensembl ENSG00000125538. Original Kegg Entry Description for “IL1A, IL-1A, IL1, IL1-ALPHA, IL1F1”: interleukin 1, alpha Description for “IL1B, IL-1, IL1-BETA, IL1F2”: interleukin 1, beta
- TNF: symbol qual_TNF; KEGG hsa:7124; GeneID 7124; OMIM:191160; Ensembl ENSG00000232810; UniProt P01375 TNF; UniProt C1K3N5; UniProt Q5STB3; hgnc HGNC:11892. Original Kegg Entry Description for “TNF, DIF, TNF-alpha, TNFA, TNFSF2”: tumor necrosis factor
- MAPKAPK5: symbol qual_MAPKAPK5; KEGG hsa:8550; GeneID 8550; OMIM:606723; Ensembl ENSG00000089022; UniProt Q8IW41 MAPKAPK5; hgnc HGNC:6889; EC 2.7.11.1. Original Kegg Entry Description for “MAPKAPK5, PRAK”: mitogen-activated protein kinase-activated protein kinase 5 (EC:2.7.11.1)
- CDC42: symbol qual_CDC42; KEGG hsa:5879; KEGG hsa:5880; KEGG hsa:5881; KEGG hsa:998; GeneID 5879; GeneID 5880; GeneID 5881; GeneID 998. Original Kegg Entry Description for “RAC1, MGC111543, Rac-1, TC-25, p21-Rac1”: ras-related C3 botulinum toxin substrate 1 (rho family, small GTP binding protein Rac1) Description for “RAC2, EN-7, Gx, HSPC022”: ras-related C3 botulinum toxin substrate 2 (rho family, small GTP binding protein Rac2) Description for “RAC3”: ras-related C3 botulinum toxin substrate 3 (rho family, small GTP binding protein Rac3) Description for “CDC42, CDC42Hs, G25K”: cell division cycle 42 (GTP binding protein, 25kDa)
- PAK: symbol qual_PAK; KEGG hsa:5058; KEGG hsa:5062; GeneID 5058; GeneID 5062; OMIM:602590; OMIM:605022; Ensembl ENSG00000149269; Ensembl ENSG00000180370. Original Kegg Entry Description for “PAK1, MGC130000, MGC130001, PAKalpha”: p21 protein (Cdc42/Rac)-activated kinase 1 (EC:2.7.11.1) Description for “PAK2, PAK65, PAKgamma”: p21 protein (Cdc42/Rac)-activated kinase 2 (EC:2.7.11.1)
- MAP3K: symbol qual_MAP3K; KEGG hsa:10746; KEGG hsa:4215; GeneID 10746; GeneID 4215; OMIM:609487; OMIM:602539; Ensembl ENSG00000169967; Ensembl ENSG00000198909. Original Kegg Entry Description for “MAP3K2, MEKK2, MEKK2B”: mitogen-activated protein kinase kinase kinase 2 (EC:2.7.11.25) Description for “MAP3K3, MAPKKK3, MEKK3”: mitogen-activated protein kinase kinase kinase 3 (EC:2.7.11.25)
- MAPK8IP: symbol qual_MAPK8IP; KEGG hsa:23542; KEGG hsa:9479; GeneID 23542; GeneID 9479; OMIM:607755; OMIM:604641; Ensembl ENSG00000008735; Ensembl ENSG00000121653. Original Kegg Entry Description for “MAPK8IP2, IB2, JIP2, PRKM8IPL”: mitogen-activated protein kinase 8 interacting protein 2 Description for “MAPK8IP1, IB1, JIP-1, JIP1, PRKM8IP”: mitogen-activated protein kinase 8 interacting protein 1
- MAP3K11: symbol qual_MAP3K11; KEGG hsa:4296; GeneID 4296; OMIM:600050; Ensembl ENSG00000173327; UniProt Q16584 MAP3K11; hgnc HGNC:6850; EC 2.7.11.25. Original Kegg Entry Description for “MAP3K11, MEKK11, MGC17114, MLK-3, MLK3, PTK1, SPRK”: mitogen-activated protein kinase kinase kinase 11
- MAP2K7: symbol qual_MAP2K7; KEGG hsa:5609; GeneID 5609; OMIM:603014; Ensembl ENSG00000076984; UniProt O14733 MAP2K7; hgnc HGNC:6847; EC 2.7.12.2. Original Kegg Entry Description for “MAP2K7, Jnkk2, MAPKK7, MKK7, PRKMK7”: mitogen-activated protein kinase kinase 7 (EC:2.7.12.2)
- MAPK: symbol qual_MAPK_1; KEGG hsa:5599; KEGG hsa:5601; KEGG hsa:5602; GeneID 5599; GeneID 5601; GeneID 5602; OMIM:601158; OMIM:602896. Original Kegg Entry Description for “MAPK8, JNK, JNK1, JNK1A2, JNK21B1/2, PRKM8, SAPK1”: mitogen-activated protein kinase 8 Description for “MAPK9, JNK-55, JNK2, JNK2A, JNK2ALPHA, JNK2B, JNK2BETA, PRKM9, SAPK, p54a, p54aSAPK”: mitogen-activated protein kinase 9 (EC:2.7.11.24) Description for “MAPK10, FLJ12099, FLJ33785, JNK3, JNK3A, MGC50974, PRKM10, p493F12, p54bSAPK”: mitogen-activated protein kinase 10 (EC:2.7.11.24)
- MAP2K4: symbol qual_MAP2K4; KEGG hsa:6416; GeneID 6416; OMIM:601335; Ensembl ENSG00000065559; UniProt P45985 MAP2K4; hgnc HGNC:6844; EC 2.7.12.2. Original Kegg Entry Description for “MAP2K4, JNKK, JNKK1, MAPKK4, MEK4, MKK4, PRKMK4, SEK1, SERK1”: mitogen-activated protein kinase kinase 4 (EC:2.7.12.2)
- CRK: symbol qual_CRK; KEGG hsa:1398; KEGG hsa:1399; GeneID 1398; GeneID 1399; OMIM:164762; OMIM:602007; Ensembl ENSG00000167193; Ensembl ENSG00000099942. Original Kegg Entry Description for “CRK, CRKII”: v-crk sarcoma virus CT10 oncogene homolog (avian) Description for “CRKL”: v-crk sarcoma virus CT10 oncogene homolog (avian)-like
- ARRB: symbol qual_ARRB; KEGG hsa:408; KEGG hsa:409; GeneID 408; GeneID 409; OMIM:107940; OMIM:107941; Ensembl ENSG00000137486; Ensembl ENSG00000141480. Original Kegg Entry Description for “ARRB1, ARB1, ARR1”: arrestin, beta 1 Description for “ARRB2, ARB2, ARR2, BARR2, DKFZp686L0365”: arrestin, beta 2
- MECOM: symbol qual_MECOM; KEGG hsa:2122; GeneID 2122; OMIM:165215; Ensembl ENSG00000085276; UniProt Q03112 MECOM; UniProt Q13465 MECOM; UniProt C7FEN9; hgnc HGNC:3498. Original Kegg Entry Description for “MECOM, AML1-EVI-1, EVI1, MDS1, MDS1-EVI1, MGC163392, MGC97004, PRDM3”: MDS1 and EVI1 complex locus
- HSPA: symbol qual_HSPA; KEGG hsa:3303; KEGG hsa:3304; KEGG hsa:3305; KEGG hsa:3306; KEGG hsa:3310; KEGG hsa:3312; GeneID 3303; GeneID 3304. Original Kegg Entry Description for “HSPA1A, FLJ54303, FLJ54370, FLJ54392, FLJ54408, FLJ75127, HSP70-1, HSP70-1A, HSP70I, HSP72, HSPA1, HSPA1B”: heat shock 70kDa protein 1A Description for “HSPA1B, FLJ54328, HSP70-1B, HSP70-2, HSPA1A”: heat shock 70kDa protein 1B Description for “HSPA1L, HSP70-1L, HSP70-HOM, HSP70T, hum70t”: heat shock 70kDa protein 1-like Description for “HSPA2, HSP70-2, HSP70-3”: heat shock 70kDa protein 2 Description for “HSPA6”: heat shock 70kDa protein 6 (HSP70B') Description for “HSPA8, HSC54, HSC70, HSC71, HSP71, HSP73, HSPA10, LAP1, MGC131511, MGC29929, NIP71”: heat sh
- JUND: symbol qual_JUND; KEGG hsa:3727; GeneID 3727; OMIM:165162; Ensembl ENSG00000130522; UniProt P17535 JUND; hgnc HGNC:6206. Original Kegg Entry Description for “JUND, AP-1”: jun D proto-oncogene
- JUN: symbol qual_JUN; KEGG hsa:3725; GeneID 3725; OMIM:165160; Ensembl ENSG00000177606; UniProt P05412 JUN; hgnc HGNC:6204. Original Kegg Entry Description for “JUN, AP-1, AP1, c-Jun”: jun proto-oncogene
- NFATC4: symbol qual_NFATC4; KEGG hsa:4776; GeneID 4776; OMIM:602699; Ensembl ENSG00000100968; UniProt Q14934 NFATC4; hgnc HGNC:7778. Original Kegg Entry Description for “NFATC4, NF-ATc4, NFAT3”: nuclear factor of activated T-cells, cytoplasmic, calcineurin-dependent 4
- NFATC2: symbol qual_NFATC2; KEGG hsa:4773; GeneID 4773; OMIM:600490; Ensembl ENSG00000101096; UniProt Q13469 NFATC2; UniProt B5B2N9 NFATC2; UniProt B5B2N8 NFATC2; UniProt B5B2P3 NFATC2. Original Kegg Entry Description for “NFATC2, NFAT1, NFATP”: nuclear factor of activated T-cells, cytoplasmic, calcineurin-dependent 2
- CHP2: symbol qual_CHP2; KEGG hsa:11261; KEGG hsa:5530; KEGG hsa:5532; KEGG hsa:5533; KEGG hsa:5534; KEGG hsa:5535; KEGG hsa:63928; GeneID 11261. Original Kegg Entry Description for “CHP, SLC9A1BP”: calcium binding protein P22 Description for “PPP3CA, CALN, CALNA, CALNA1, CCN1, CNA1, PPP2B”: protein phosphatase 3, catalytic subunit, alpha isozyme (EC:3.1.3.16) Description for “PPP3CB, CALNA2, CALNB, CNA2, PP2Bbeta”: protein phosphatase 3, catalytic subunit, beta isozyme (EC:3.1.3.16) Description for “PPP3CC, CALNA3, CNA3, PP2Bgamma”: protein phosphatase 3, catalytic subunit, gamma isozyme (EC:3.1.3.16) Description for “PPP3R1, CALNB1, CNB, CNB1”: protein phosphatase 3, regulatory subunit B, alpha (EC:3.1.3.16) Description for “PPP3R2, P
- MAPK8IP3: symbol qual_MAPK8IP3; KEGG hsa:23162; GeneID 23162; OMIM:605431; Ensembl ENSG00000138834; UniProt Q9UPT6 MAPK8IP3; UniProt E9PFH7; hgnc HGNC:6884. Original Kegg Entry Description for “MAPK8IP3, DKFZp762N1113, FLJ00027, JIP3, JSAP1, KIAA1066, SYD2, syd”: mitogen-activated protein kinase 8 interacting protein 3
- FLN: symbol qual_FLN; KEGG hsa:2316; KEGG hsa:2317; KEGG hsa:2318; GeneID 2316; GeneID 2317; GeneID 2318; OMIM:300017; OMIM:603381. Original Kegg Entry Description for “FLNA, ABP-280, ABPX, CVD1, DKFZp434P031, FLJ43642, FLN, FLN-A, FLN1, FMD, MNS, NHBP, OPD, OPD1, OPD2, XLVD, XMVD”: filamin A, alpha Description for “FLNB, ABP-278, ABP-280, AOI, DKFZp686A1668, DKFZp686O033, FH1, FLN-B, FLN1L, LRS1, SCT, TABP, TAP”: filamin B, beta Description for “FLNC, ABP-280, ABP280A, ABPA, ABPL, FLJ10186, FLN2, MFM5, MPD4”: filamin C, gamma
- MAP3K1: symbol qual_MAP3K1; KEGG hsa:4214; GeneID 4214; OMIM:600982; Ensembl ENSG00000095015; UniProt Q13233 MAP3K1; hgnc HGNC:6848; EC 2.7.11.25. Original Kegg Entry Description for “MAP3K1, MAPKKK1, MEKK, MEKK1, SRXY6”: mitogen-activated protein kinase kinase kinase 1 (EC:2.7.11.25)
- MAP3K8: symbol qual_MAP3K8; KEGG hsa:1326; GeneID 1326; OMIM:191195; Ensembl ENSG00000107968; UniProt P41279 MAP3K8; hgnc HGNC:6860; EC 2.7.11.25. Original Kegg Entry Description for “MAP3K8, COT, EST, ESTF, FLJ10486, MEKK8, TPL2, Tpl-2, c-COT”: mitogen-activated protein kinase kinase kinase 8 (EC:2.7.11.25)
- MAP4K1: symbol qual_MAP4K1; KEGG hsa:11184; GeneID 11184; OMIM:601983; Ensembl ENSG00000104814; UniProt Q92918 MAP4K1; hgnc HGNC:6863; EC 2.7.11.1. Original Kegg Entry Description for “MAP4K1, HPK1”: mitogen-activated protein kinase kinase kinase kinase 1 (EC:2.7.11.1)
- MAP4K3: symbol qual_MAP4K3; KEGG hsa:8491; GeneID 8491; OMIM:604921; Ensembl ENSG00000011566; UniProt Q8IVH8 MAP4K3; hgnc HGNC:6865; EC 2.7.11.1. Original Kegg Entry Description for “MAP4K3, GLK, MAPKKKK3, MEKKK_3, RAB8IPL1”: mitogen-activated protein kinase kinase kinase kinase 3 (EC:2.7.11.1)
- FOS: symbol qual_FOS; KEGG hsa:2353; GeneID 2353; OMIM:164810; Ensembl ENSG00000170345; UniProt P01100 FOS; UniProt Q6FG41; hgnc HGNC:3796. Original Kegg Entry Description for “FOS, AP-1, C-FOS, p55”: FBJ murine osteosarcoma viral oncogene homolog
- SRF: symbol qual_SRF; KEGG hsa:6722; GeneID 6722; OMIM:600589; Ensembl ENSG00000112658; UniProt P11831 SRF; hgnc HGNC:11291. Original Kegg Entry Description for “SRF, MCM1”: serum response factor (c-fos serum response element-binding transcription factor)
- MYC: symbol qual_MYC; KEGG hsa:4609; GeneID 4609; OMIM:190080; Ensembl ENSG00000136997; UniProt P01106 MYC; hgnc HGNC:7553. Original Kegg Entry Description for “MYC, MRTL, bHLHe39, c-Myc”: v-myc myelocytomatosis viral oncogene homolog (avian)
- RPS6KA: symbol qual_RPS6KA_1; KEGG hsa:27330; KEGG hsa:6195; KEGG hsa:6196; KEGG hsa:6197; GeneID 27330; GeneID 6195; GeneID 6196; GeneID 6197. Original Kegg Entry Description for “RPS6KA6, PP90RSK4, RSK4”: ribosomal protein S6 kinase, 90kDa, polypeptide 6 (EC:2.7.11.1) Description for “RPS6KA1, HU-1, MAPKAPK1A, RSK, RSK1”: ribosomal protein S6 kinase, 90kDa, polypeptide 1 (EC:2.7.11.1) Description for “RPS6KA2, HU-2, MAPKAPK1C, RSK, RSK3, S6K-alpha, S6K-alpha2, p90-RSK3, pp90RSK3”: ribosomal protein S6 kinase, 90kDa, polypeptide 2 (EC:2.7.11.1) Description for “RPS6KA3, CLS, HU-3, ISPK-1, MAPKAPK1B, MRX19, RSK, RSK2, S6K-alpha3, p90-RSK2, pp90RSK2”: ribosomal protein S6 kinase, 90kDa, polypeptide 3 (EC:2.7.11.1)
- MKNK: symbol qual_MKNK; KEGG hsa:2872; KEGG hsa:8569; GeneID 2872; GeneID 8569; OMIM:605069; OMIM:606724; Ensembl ENSG00000099875; Ensembl ENSG00000079277. Original Kegg Entry Description for “MKNK2, GPRK7, MNK2”: MAP kinase interacting serine/threonine kinase 2 Description for “MKNK1, MNK1”: MAP kinase interacting serine/threonine kinase 1 (EC:2.7.11.1)
- undefined: symbol qual_undefined; KEGG hsa:6722; KEGG hsa:2005; KEGG hsa:2002. Original Kegg Entry This species is a group, consisting of 3 components: SRF ELK4 ELK1

Logical rules
- NTRK: 
   inputs: NGF (activates)
- NTRK: 
   inputs: BDNF (activates)
- NTRK: 
   inputs: NTF (activates)
- EGFR: 
   inputs: EGF (activates)
- FGFR: 
   inputs: FGF (activates)
- PDGFR: 
   inputs: PDGF (activates)
- RASA2: 
   inputs: GNA12 (activates)
- NRAS: 
   inputs: RAPGEF2 (activates)
- NRAS: 
   inputs: RASGRF (activates)
- NRAS: 
   inputs: RASGRP (activates)
- BRAF: 
   inputs: RAP1 (activates)
- TNFRSF1A: 
   inputs: TNF (activates)
- IL1R: 
   inputs: IL1 (activates)
- FAS: 
   inputs: FASLG (activates)
- TGFBR: 
   inputs: TGFB (activates)
- CASP3: 
   inputs: TNFRSF1A (activates)
- TRAF2: 
   inputs: TNFRSF1A (activates)
- CASP3: 
   inputs: IL1R (activates)
- DAXX: 
   inputs: FAS (activates)
- DAXX: 
   inputs: TGFBR (activates)
- NTRK: 
   inputs: GRB2 (regulates)
- EGFR: 
   inputs: GRB2 (regulates)
- FGFR: 
   inputs: GRB2 (regulates)
- PDGFR: 
   inputs: GRB2 (regulates)
- GRB2: 
   inputs: SOS (regulates)
- TRAF6: 
   inputs: TAB2 (regulates)
- TRAF6: 
   inputs: ECSIT (regulates)
- ELK1: 
   inputs: SRF (regulates)
- ELK4: 
   inputs: SRF (regulates)
- MAP2K1: 
   inputs: LAMTOR3 (regulates)
- MAP2K2: 
   inputs: LAMTOR3 (regulates)
- LAMTOR3: 
   inputs: MAPK (qual_MAPK) (regulates)
- MAPK (qual_MAPK_1): 
   inputs: MAPK8IP (regulates)
- MAP2K7: 
   inputs: MAPK8IP (regulates)
- MAP3K11: 
   inputs: MAPK8IP (regulates)
- MAP4K1: 
   inputs: MAPK8IP (regulates)
- MAPK8IP3: 
   inputs: MAPK (qual_MAPK_1) (regulates)
- MAPK8IP3: 
   inputs: MAP2K4 (regulates)
- MAPK8IP3: 
   inputs: MAP2K7 (regulates)
- MAP3K1: 
   inputs: MAPK8IP3 (regulates)
- MAPK8IP3: 
   inputs: MAP3K11 (regulates)
- CRK: 
   inputs: MAPK (qual_MAPK_1) (regulates)
- CRK: 
   inputs: MAP2K4 (regulates)
- FLN: 
   inputs: MAP2K4 (regulates)
- ARRB: 
   inputs: MAP2K4 (regulates)
- RAP1: 
   inputs: PRK (regulates)
- NRAS: 
   inputs: PRKC (regulates)
- RAF1: 
   inputs: PRKC (regulates)
- NRAS: 
   inputs: SOS (activates)
- BRAF: 
   inputs: NRAS (activates)
- RAF1: 
   inputs: NRAS (activates)
- MOS: 
   inputs: NRAS (activates)
- MAP2K1: 
   inputs: BRAF (regulates)
- MAP2K2: 
   inputs: BRAF (regulates)
- MAP2K1: 
   inputs: RAF1 (regulates)
- MAP2K2: 
   inputs: RAF1 (regulates)
- MAP2K1: 
   inputs: MOS (regulates)
- MAP2K2: 
   inputs: MOS (regulates)
- MAPK (qual_MAPK): 
   inputs: MAP2K1 (regulates)
- MAPK (qual_MAPK): 
   inputs: MAP2K2 (regulates)
- MAPT: 
   inputs: MAPK (qual_MAPK) (regulates)
- STMN1: 
   inputs: MAPK (qual_MAPK) (regulates)
- PLA2G10: 
   inputs: MAPK (qual_MAPK) (regulates)
- MKNK: 
   inputs: MAPK (qual_MAPK) (regulates)
- RPS6KA (qual_RPS6KA_1): 
   inputs: MAPK (qual_MAPK) (regulates)
- ELK1: 
   inputs: MAPK (qual_MAPK) (regulates)
- ELK4: 
   inputs: MAPK (qual_MAPK) (regulates)
- ATF4: 
   inputs: MKNK (regulates)
- ATF4: 
   inputs: RPS6KA (qual_RPS6KA_1) (regulates)
- MYC: 
   inputs: MAPK (qual_MAPK) (regulates)
- MAP3K1: 
   inputs: CDC42 (activates)
- PAK: 
   inputs: CDC42 (activates)
- STK: 
   inputs: CASP3 (activates)
- MAP4K2: 
   inputs: TRAF2 (activates)
- MAP3K5: 
   inputs: TRAF2 (activates)
- MAP3K1: 
   inputs: TRAF2 (activates)
- MAP3K5: 
   inputs: DAXX (activates)
- MAP3K4: 
   inputs: GADD45 (activates)
- MAP3K7: 
   inputs: TAB1 (regulates)
- MAP3K7: 
   inputs: TAB2 (regulates)
- MAP3K: 
   inputs: PAK (regulates)
- MAP3K11: 
   inputs: MAP4K1 (regulates)
- MAP3K1: 
   inputs: MAP4K4 (regulates)
- MAP3K1: 
   inputs: MAP4K3 (regulates)
- MAP2K7: 
   inputs: MAP3K12 (regulates)
- MAP2K7: 
   inputs: MAP3K13 (regulates)
- MAP2K7: 
   inputs: ZAK (regulates)
- MAP2K3: 
   inputs: MAP3K5 (regulates)
- MAP2K6: 
   inputs: MAP3K5 (regulates)
- MAP3K14: 
   inputs: MAP3K7 (regulates)
- IKBKG: 
   inputs: MAP3K7 (regulates)
- MAP2K3: 
   inputs: MAP3K7 (regulates)
- MAP2K6: 
   inputs: MAP3K7 (regulates)
- NLK: 
   inputs: MAP3K7 (regulates)
- MAP2K3: 
   inputs: MAP3K6 (regulates)
- MAP2K6: 
   inputs: MAP3K6 (regulates)
- MAPK1: 
   inputs: MAP2K3 (regulates)
- MAPK1: 
   inputs: MAP2K6 (regulates)
- ATF2: 
   inputs: MAPK1 (regulates)
- ELK1: 
   inputs: MAPK1 (regulates)
- TP53: 
   inputs: MAPK1 (regulates)
- ELK4: 
   inputs: MAPK1 (regulates)
- DDIT3: 
   inputs: MAPK1 (regulates)
- MAX: 
   inputs: MAPK1 (regulates)
- MEF2C: 
   inputs: MAPK1 (regulates)
- MAPKAPK5: 
   inputs: MAPK1 (regulates)
- MAPKAPK: 
   inputs: MAPK1 (regulates)
- RPS6KA (qual_RPS6KA): 
   inputs: MAPK1 (regulates)
- CDC25B: 
   inputs: MAPK1 (regulates)
- HSPB1: 
   inputs: MAPKAPK5 (regulates)
- HSPB1: 
   inputs: MAPKAPK (regulates)
- ATF4: 
   inputs: MAPKAPK (regulates)
- ATF4: 
   inputs: RPS6KA (qual_RPS6KA) (regulates)
- MAPK7: 
   inputs: MAP2K5 (regulates)
- NR4A1: 
   inputs: MAPK7 (regulates)
- MAP3K14: 
   inputs: MAP3K8 (regulates)
- IKBKG: 
   inputs: MAP3K8 (regulates)
- MAP2K1: 
   inputs: MAP3K8 (regulates)
- MAP2K2: 
   inputs: MAP3K8 (regulates)
- MAP3K14: 
   inputs: MAP3K1 (regulates)
- IKBKG: 
   inputs: MAP3K1 (regulates)
- MAP2K4: 
   inputs: MAP3K1 (regulates)
- MAP2K7: 
   inputs: MAP3K11 (regulates)
- MAP2K1: 
   inputs: MAP3K1 (regulates)
- MAP2K2: 
   inputs: MAP3K1 (regulates)
- MAPK (qual_MAPK_1): 
   inputs: MAP2K4 (regulates)
- MAPK (qual_MAPK_1): 
   inputs: MAP2K7 (regulates)
- JUN: 
   inputs: MAPK (qual_MAPK_1) (regulates)
- JUND: 
   inputs: MAPK (qual_MAPK_1) (regulates)
- ELK1: 
   inputs: MAPK (qual_MAPK_1) (regulates)
- TP53: 
   inputs: MAPK (qual_MAPK_1) (regulates)
- NFATC2: 
   inputs: MAPK (qual_MAPK_1) (inhibits)
- NFATC4: 
   inputs: MAPK (qual_MAPK_1) (inhibits)
- NFATC2: 
   inputs: CHP2 (regulates)
- MAP3K5: 
   inputs: AKT (inhibits)
- MAP2K4: 
   inputs: AKT (inhibits)
- NFATC4: 
   inputs: CHP2 (regulates)
- NRAS: 
   inputs: RASA2 (inhibits)
- NRAS: 
   inputs: NF1 (inhibits)
- NRAS: 
   inputs: RASA1 (inhibits)
- MAPK (qual_MAPK): 
   inputs: PTP (inhibits)
- MAPK (qual_MAPK): 
   inputs: DUSP (inhibits)
- MAPK (qual_MAPK_1): 
   inputs: DUSP (inhibits)
- MAPK1: 
   inputs: DUSP (inhibits)
- MAPK (qual_MAPK_1): 
   inputs: PTP (inhibits)
- MAPK1: 
   inputs: PTP (inhibits)
- MAP2K3: 
   inputs: PPM1A (inhibits)
- MAP2K6: 
   inputs: PPM1A (inhibits)
- MAP2K7: 
   inputs: PPM1A (inhibits)
- MAP2K4: 
   inputs: PPM1A (inhibits)
- MAP3K5: 
   inputs: PPP5C (inhibits)
- MAP3K7: 
   inputs: PPM1B (inhibits)
- MAPK (qual_MAPK_1): 
   inputs: MECOM (inhibits)
- MAPK (qual_MAPK_1): 
   inputs: HSPA (inhibits)
- FOS: 
   inputs: undefined (activates)
- TAB1: 
   inputs: TNFRSF1A (regulates)
- TRAF6: 
   inputs: TNFRSF1A (regulates)
- TAB1: 
   inputs: IL1R (regulates)
- TRAF6: 
   inputs: IL1R (regulates)
- TAB1: 
   inputs: CD14 (regulates)
- RELA: 
   inputs: MAP3K14 (regulates)
- RELA: 
   inputs: IKBKG (regulates)
- RASGRF: 
   inputs: CACN (regulates)
- RASGRP: 
   inputs: CACN (regulates)
- CD14: 
   inputs: LPS (activates)
- RAPGEF2: 
   inputs: cAMP (activates)
- PRKC: 
   inputs: Diglyceride (activates)
- PRK: 
   inputs: Diglyceride (activates)
- PRK: 
   inputs: cAMP (activates)
- PAK: 
   inputs: CASP3 (activates)
- MAP3K1: 
   inputs: CASP3 (activates)